Carotenoid biosynthesis in Halobacterium salinarum (strain ATCC 700922 / JCM 11081 / NRC-1) (Halobacterium halobium)

Class: Carotenoid biosynthesis

Member: Lycopene elongase/hydratase, gene lye (VNG_1682C), UniProt Q9HPD9, EC 2.5.1.150
  all-trans-lycopene + dimethylallyl diphosphate + H2O = dihydroisopentenyldehydrorhodopin + diphosphate [RHEA:58188] PMID:21840984
  isopentenyldehydrorhodopin + dimethylallyl diphosphate + H2O = dihydrobisanhydrobacterioruberin + diphosphate [RHEA:58192]
  Regulation: Inhibited by bacterioopsin.
  Location: Cell membrane; Multi-pass membrane protein
  Evidence for the pathway: experimental (PMID:21840984)
